Organism: Homo sapiens

## Subunits
Serine/threonine-protein kinase mTOR (MTOR, UniProt P42345), EC 2.7.11.1. Kinase subunit of both mTORC1 and mTORC2, which regulate cell growth and survival in response to nutrient and hormonal signals. mTORC1 is activated in response to growth factors or amino-acids. Amino-acid-signaling to mTORC1 is mediated by Rag GTPases, which cause amino-acid-induced relocalization of mTOR within the endomembrane system. Growth factor-stimulated mTORC1 activation involves AKT1-mediated phosphorylation of TSC1-TSC2, which leads to the activation of the RHEB GTPase that potently activates the protein kinase activity of mTORC1. Activated mTORC1 up-regulates protein synthesis by phosphorylating key regulators of mRNA translation and ribosome synthesis. mTORC1 phosphorylates EIF4EBP1 and releases it from inhibiting the elongation initiation factor 4E (eiF4E). mTORC1 phosphorylates and activates S6K1 at 'Thr-421', which then promotes protein synthesis by phosphorylating PDCD4 and targeting it for degradation. mTORC2 is also activated by growth factors, but seems to be nutrient- insensitive. mTORC2 seems to function upstream of Rho GTPases to regulate the actin cytoskeleton, probably by activating one or more Rho-type guanine nucleotide exchange factors. mTORC2 promotes the serum-induced formation of stress-fibers or F-actin. mTORC2 plays a critical role in AKT1 'Ser-473' phosphorylation, which may facilitate the phosphorylation of the activation loop of AKT1 on 'Thr-308' by PDK1 which is a prerequisite for full activation. mTORC2 regulates the phosphorylation of SGK1 at 'Ser-422'. mTORC2 also modulates the phosphorylation of PRKCA on 'Ser-657'
Target of rapamycin complex subunit LST8 (MLST8, UniProt Q9BVC4). Subunit of both mTORC1 and mTORC2, which regulates cell growth and survival in response to nutrient and hormonal signals. mTORC1 is activated in response to growth factors or amino acids. Growth factor-stimulated mTORC1 activation involves a AKT1-mediated phosphorylation of TSC1-TSC2, which leads to the activation of the RHEB GTPase that potently activates the protein kinase activity of mTORC1. Amino acid-signaling to mTORC1 requires its relocalization to the lysosomes mediated by the Ragulator complex and the Rag GTPases. Activated mTORC1 up-regulates protein synthesis by phosphorylating key regulators of mRNA translation and ribosome synthesis. mTORC1 phosphorylates EIF4EBP1 and releases it from inhibiting the elongation initiation factor 4E (eiF4E). mTORC1 phosphorylates and activates S6K1 at 'Thr-389', which then promotes protein synthesis by phosphorylating PDCD4 and targeting it for degradation. Within mTORC1, LST8 interacts directly with MTOR and enhances its kinase activity. In nutrient-poor conditions, stabilizes the MTOR-RPTOR interaction and favors RPTOR-mediated inhibition of MTOR activity. mTORC2 is also activated by growth factors, but seems to be nutrient-insensitive. mTORC2 seems to function upstream of Rho GTPases to regulate the actin cytoskeleton, probably by activating one or more Rho-type guanine nucleotide exchange factors. mTORC2 promotes the serum-induced formation of stress-fibers or F-actin. mTORC2 plays a critical role in AKT1 'Ser-473' phosphorylation, which may facilitate the phosphorylation of the activation loop of AKT1 on 'Thr-308' by PDK1 which is a prerequisite for full activation. mTORC2 regulates the phosphorylation of SGK1 at 'Ser-422'. mTORC2 also modulates the phosphorylation of PRKCA on 'Ser-657'.
Regulatory-associated protein of mTOR (RPTOR, UniProt Q8N122). Involved in the control of the mammalian target of rapamycin complex 1 (mTORC1) activity which regulates cell growth and survival, and autophagy in response to nutrient and hormonal signals; functions as a scaffold for recruiting mTORC1 substrates. mTORC1 is activated in response to growth factors or amino acids. Growth factor-stimulated mTORC1 activation involves a AKT1-mediated phosphorylation of TSC1-TSC2, which leads to the activation of the RHEB GTPase that potently activates the protein kinase activity of mTORC1. Amino acid-signaling to mTORC1 requires its relocalization to the lysosomes mediated by the Ragulator complex and the Rag GTPases. Activated mTORC1 up-regulates protein synthesis by phosphorylating key regulators of mRNA translation and ribosome synthesis. mTORC1 phosphorylates EIF4EBP1 and releases it from inhibiting the elongation initiation factor 4E (eiF4E). mTORC1 phosphorylates and activates S6K1 at 'Thr-389', which then promotes protein synthesis by phosphorylating PDCD4 and targeting it for degradation. Involved in ciliogenesis.

Enzyme or complex: RAPTOR-mTOR complex